RHEA:37959: hydroperoxy icosatetraenoate isomerase

Enzyme classification: EC 5.4.4.7, hydroperoxy icosatetraenoate isomerase
Equation: (15S)-hydroperoxy-(5Z,8Z,11Z,13E)-eicosatetraenoate = (13R)-hydroxy-(14S,15S)-epoxy-(5Z,8Z,11Z)-eicosatrienoate
Left side:
- (15S)-hydroperoxy-(5Z,8Z,11Z,13E)-eicosatetraenoate [15(S)-HPETE(1−)]: CHEBI:57446; formula C20H31O4, charge -1; SMILES CCCCC[C@@H](/C=C/C=C\C/C=C\C/C=C\CCCC(=O)[O-])OO
Right side:
- (13R)-hydroxy-(14S,15S)-epoxy-(5Z,8Z,11Z)-eicosatrienoate [(13R)-hydroxy-(14S,15S)-epoxyicosa-(5Z,8Z,11Z)-trienoate]: CHEBI:75235; formula C20H31O4, charge -1; SMILES CCCCC[C@@H]1O[C@H]1[C@H](O)/C=C\C/C=C\C/C=C\CCCC(=O)[O-]
Reaction SMILES (left to right): CCCCC[C@@H](/C=C/C=C\C/C=C\C/C=C\CCCC(=O)[O-])OO>>CCCCC[C@@H]1O[C@H]1[C@H](O)/C=C\C/C=C\C/C=C\CCCC(=O)[O-]
Status: approved, chemically balanced.
Gene Ontology function: GO:0106255 hydroperoxy icosatetraenoate isomerase activity
Specific form of: a hydroperoxyeicosatetraenoate = a hydroxy-epoxy-eicosatetraenoate (RHEA:55560)

Enzymes curated in Swiss-Prot (4 proteins, 3 organisms):
- Homo sapiens (Human): CYP2J2, Cytochrome P450 2J2 (P51589; physiological direction left-to-right; experimental; PMID:19737933); ALOXE3, Hydroperoxide isomerase ALOXE3 (Q9BYJ1; physiological direction left-to-right; experimental; PMID:12881489)
- Mus musculus (Mouse): Aloxe3, Hydroperoxide isomerase ALOXE3 (Q9WV07; physiological direction left-to-right; by similarity)
- Rattus norvegicus (Rat): Aloxe3, Hydroperoxide isomerase ALOXE3 (D3ZKX9; physiological direction left-to-right; by similarity)

Literature: PMID:12881489, PMID:19737933, PMID:8555216
